Compound: cis-Dihydroquercetin
KEGG compound C12316

Properties
  Formula: C15H12O7
  Exact mass: 304.0583
  Mol weight: 304.25

Reactions
  Leucocyanidin + 2-Oxoglutarate + Oxygen <=> cis-Dihydroquercetin + Succinate + CO2 + H2O (R07366, EC 1.14.20.4)

Classification
  Lipids > PK  Polyketides > PK12 Flavonoids > PK1214 Flavanones

Cross-references
  PubChem: 582706
  ChEBI: 32330
  J-GLOBAL: J2.781.725D
